Regulated entity: SSU72
Type: protein
Organism: Homo sapiens
Identifier: Q9NP77
Protein name: RNA polymerase II subunit A C-terminal domain phosphatase SSU72

Curated causal relations that act on it:
1. AURKB (Aurora kinase B) down-regulates the activity of SSU72 by phosphorylation at Ser19 (CSSNQNRsMEAHNIL).
  Evidence (PMID 24149858): Here we report that Aurora B kinase directly interacts with and phosphorylates Ssu72, a new cohesin-binding phosphatase, at Ser 19 in vitro and in vivo. The Aurora B-mediated phosphorylation of Ssu72 causes the structural modification of Ssu72 protein, downregulates phosphatase activity and triggers the ubiquitin-dependent degradation of Ssu72.
2. AURKB (Aurora kinase B) destabilizes SSU72 by phosphorylation at Ser19 (CSSNQNRsMEAHNIL).
  Evidence (PMID 24149858): Here we report that Aurora B kinase directly interacts with and phosphorylates Ssu72, a new cohesin-binding phosphatase, at Ser 19 in vitro and in vivo. The Aurora B-mediated phosphorylation of Ssu72 causes the structural modification of Ssu72 protein, downregulates phosphatase activity and triggers the ubiquitin-dependent degradation of Ssu72.